A lipid-related gene of Arabidopsis thaliana (LIPID MAPS Proteome Database).

EC Number: 1.-.-.-
Summary: encodes a fatty acid hydroxylase, required for the AtBI-1-mediated suppression of programmed cell death.
Disruption Phenotype: No visible phenotype under normal growth conditions. {ECO:0000269 PubMed:22635113}.
Function: Fatty acid 2-hydroxylase involved in the alpha- hydroxylation of the long-chain fatty acid (LCFA) palmitic acid. Probably involved in the resistance response to oxidative stress. {ECO:0000269 PubMed:19054355, ECO:0000269 PubMed:22635113}.
Induction: Not induced by H(2)O(2) treatment. {ECO:0000269 PubMed:22635113}.
Similarity: Belongs to the sterol desaturase family. {ECO:0000305}.
Subcellular Location: Endoplasmic reticulum membrane {ECO:0000269 PubMed:19054355}; Multi-pass membrane protein {ECO:0000269 PubMed:19054355}.
Subunit: Interacts with CYTB5-A, CYTB5-B, CYTB5-C and CYTB5-D. {ECO:0000269 PubMed:19054355}.
BioCyc pathways: sphingolipid biosynthesis (plants)
GO function: fatty acid alpha-hydroxylase activity (IGI); iron ion binding (IEA)
GO process: fatty acid biosynthetic process (IEA); negative regulation of programmed cell death (IGI)
GO component: endoplasmic reticulum (IDA); integral component of membrane (IEA)
Domains: Fatty_acid_hydroxylase

The entry described above is FAH2, fatty acid hydroxylase 2 (Arabidopsis thaliana).